Causal activity model. Organism: Danio rerio.

1. protein binding, enabled by nudt9 [physical interaction: PMID 31844070]
   input: trpm2 [PMID 31844070]
   part of: regulation of cyclic nucleotide-gated ion channel activity [PMID 31844070]
   is causally upstream of, positive effect (+) step 2 (trpm2 monoatomic ion channel activity) [physical interaction: PMID 31844070]

2. monoatomic ion channel activity, enabled by trpm2 [direct assay: PMID 31844070]
   part of: cyclic nucleotide-activated monoatomic ion channel activity [PMID 31844070]

3. ADP-D-ribose binding, enabled by trpm2 [direct assay: PMID 31844070]
   part of: cyclic nucleotide-activated monoatomic ion channel activity [PMID 31844070]

Gene products: nudt9, trpm2

Model: ZDB-PUB-191218-5 trpm2